Regulon: algZ regulon
Species: Pseudomonas aeruginosa PAO1
Database: Abasy Atlas
Regulator gene: PA5262, alginate biosynthesis protein AlgZ/FimS

Activated targets (13):
- alg8 (PA3541), alginate biosynthesis protein Alg8: strong evidence
- algX (PA3546), alginate biosynthesis protein AlgX: strong evidence
- alg44 (PA3542), alginate biosynthesis protein Alg44: strong evidence
- algJ (PA3549), alginate o-acetyltransferase AlgJ: strong evidence
- algK (PA3543), alginate biosynthetic protein AlgK: strong evidence
- algI (PA3548), alginate o-acetyltransferase AlgI: strong evidence
- algL (PA3547), poly(beta-D-mannuronate) lyase: strong evidence
- algC (PA5322), phosphomannomutase: strong evidence
- algA (PA3551), phosphomannose isomerase / guanosine 5'-diphospho-D-mannose pyrophosphorylase: strong evidence
- algF (PA3550), alginate o-acetyltransferase AlgF: strong evidence
- algG (PA3545), alginate-c5-mannuronan-epimerase AlgG: strong evidence
- algD (PA3540), GDP-mannose 6-dehydrogenase AlgD: strong evidence
- algE (PA3544), Alginate production outer membrane protein AlgE: strong evidence

Repressed targets (3):
- algZ (PA5262), alginate biosynthesis protein AlgZ/FimS: strong evidence
- exsA (PA1713), transcriptional regulator ExsA: strong evidence
- fleQ (PA1097), transcriptional regulator FleQ: strong evidence
